SCN3A
Type: protein
Organism: Homo sapiens
Identifier: Q9NY46
Protein name: Sodium channel protein type 3 subunit alpha

Curated causal relations that act on it:
TNF (Tumor necrosis factor) up-regulates the activity of SCN3A (indirect).
  Evidence (PMID 26112872; Mus musculus): TNF-α increases Na(+) currents by accelerating the channel activation as well as increasing the expression of VGSCs in a mechanism dependent upon NF-κB and p38 MAPK signal pathways in CNS neurons. TNF-α increased Na(+) currents by accelerating the activation of VGSCs. The threshold for action potential (AP) was decreased and firing rate were increased. VGSCs were up-regulated at both the mRNA and protein levels.

TNF (Tumor necrosis factor) increases the expression of SCN3A by transcriptional regulation (indirect).
  Evidence (PMID 26112872; Mus musculus, cerebral cortical neuron): TNF-α increases Na(+) currents by accelerating the channel activation as well as increasing the expression of VGSCs in a mechanism dependent upon NF-κB and p38 MAPK signal pathways in CNS neurons. TNF-α increased Na(+) currents by accelerating the activation of VGSCs. The threshold for action potential (AP) was decreased and firing rate were increased. VGSCs were up-regulated at both the mRNA and protein levels.

FGF11 (Fibroblast growth factor 11) down-regulates the activity of SCN3A by binding.
  Evidence (PMID 20679355; Homo sapiens, neuron): Sodium channel fast inactivation is modulated by alpha subunit interaction with a family of cytoplasmic proteins termed fibroblast growth factor homologous factors (FHFs). In this paper, we report that all A-type FHFs exert rapid onset long-term inactivation on Nav1.6 and other sodium channels.

FGF12 (Fibroblast growth factor 12) down-regulates the activity of SCN3A by binding.
  Evidence (PMID 20679355; Homo sapiens, neuron): Sodium channel fast inactivation is modulated by alpha subunit interaction with a family of cytoplasmic proteins termed fibroblast growth factor homologous factors (FHFs). In this paper, we report that all A-type FHFs exert rapid onset long-term inactivation on Nav1.6 and other sodium channels.

FGF13 (Fibroblast growth factor 13) down-regulates the activity of SCN3A by binding.
  Evidence (PMID 20679355; Homo sapiens, neuron): Sodium channel fast inactivation is modulated by alpha subunit interaction with a family of cytoplasmic proteins termed fibroblast growth factor homologous factors (FHFs). In this paper, we report that all A-type FHFs exert rapid onset long-term inactivation on Nav1.6 and other sodium channels.

FGF14 (Fibroblast growth factor 14) down-regulates the activity of SCN3A by binding.
  Evidence (PMID 20679355; Homo sapiens, neuron): Sodium channel fast inactivation is modulated by alpha subunit interaction with a family of cytoplasmic proteins termed fibroblast growth factor homologous factors (FHFs). In this paper, we report that all A-type FHFs exert rapid onset long-term inactivation on Nav1.6 and other sodium channels.

CoREST-HDAC complex (complex: KDM1A, ZNF217, HDAC1, HDAC2, RCOR1) represses the expression of SCN3A by transcriptional regulation (indirect).
  Evidence (PMID 16140033; Homo sapiens, HeLa cell): This suggests that the HDACs in the LSD1 complex are likely to function upstream of CoREST/LSD1, generating a hypoacetylated histone substrate, which can then be better recognized by CoREST/LSD1. Further supporting this model, we found that inhibition of HDAC activity by TSA resulted in derepression of two LSD1 target genes, the human neuronal-specific sodium channel (SCN) genes, SCNA2 and SCNA3 (Figure 1H).

IL10 (Interleukin-10) represses the expression of SCN3A by transcriptional regulation (indirect).
  Evidence (PMID 23357618; Rattus norvegicus): Interleukin-10 down-regulates voltage gated sodium channels in rat dorsal root ganglion neurons. Consistent with the electrophysiological results, real-time PCR and western blot revealed that IL-10 (200 pg/ml) down-regulated VGSCs in both mRNA and protein levels and reversed the up-regulation of VGSCs by TNF-α.

NEDD4L (E3 ubiquitin-protein ligase NEDD4-like) destabilizes SCN3A by ubiquitination.
  Evidence (PMID 23778145; Mus musculus, neuron): The control of Nav density at the cell membrane is crucial to ensuring normal neuronal excitability. Navs are subject to posttranslational modifications that may influence their cell membrane availability. Ubiquitylation is a key process that orchestrates the internalization and subsequent degradation or recycling of Navs. This is accomplished by ubiquitin protein ligases, such as NEDD4-2 (neuronal precursor cell expressed developmentally downregulated-4 type 2).